USF1: pathway-derived functional interactions
Reactome functional interaction network. Organism: Homo sapiens.

USF1 acts on [expression control, same complex, shared input] ESR1.
USF1 acts on [expression control] ABCA1, ACACA, ACOX1, ADIRF, AGER, AGTRAP, ANG, APC, APEX1, APOA2, APOC3, APOE, APOH, APP, ASCL1, ASPSCR1, ATAD2, ATF1, ATF4, AVP, B2M, B4GALT5, BCL6, BCLAF1, BPTF, BRCA1, BRCA2, C4A, CALCA, CC2D1B, CCNB1, CCND1, CCND2, CCNK, CCNT1, CDK7, CEACAM1, CEACAM5, CEACAM6, CEBPA, CEL, CENPX, CGA, CHD6, CHGA, CHI3L1, CIITA, CITED1, COL6A1, CREBRF, CTCFL, CTSB, CTSD, CXCR4, CYP19A1, CYP1A1, CYP1A2, CYP3A7, DEAF1, DFFB, DLX2, DMRT2, DUSP1, DVL2, DYRK1B, EGLN2, EHMT2, EIF4A1, FBF1, FBP1, FCER1A, FGA, FMR1, FOXF1, FOXM1, FSHR, FZD2, G6PC1, G6PC2, GAA, GFI1, GH2, GHRL, GLI1, GLMP, GRHL3, GSC, GTF2A1, GTF2H1, GTF2H2, H1-3, HCFC2, HINFP, HK1, HMOX1, HNF1A, HOXA7, HOXB6, HOXB7, HOXB9, HOXC13, HOXC9, IFNG, IGF2R, IGSF1, IKZF3, IL3, IL4I1, IL6, ILF3, INS, INSIG1, IRF2, IRF9, ISG20, ITGB1BP1, KAT5, KCNN3, KLF1, LAMA4, LILRB1, LIPC, LITAF, LONP1, LRIF1, MAFG, MAP4K2, MAPK1, MAX, MC1R, MEF2C, MLX, MMS19, MTDH, MTHFR, MYH9, MYOC, NACC1, NCOA6, NOD2, NPNT, NR0B2, NR1D2, NR5A1, NSD2, PDK2, PGM2, PHF20, PICALM, PIGR.
USF1 acts on [expression control] PIM1, PKLR, POMC, POSTN, PRKCB, PRMT1, PRMT3, PSG1, PSMD9, PTBP1, PTPN6, RBP4, RBPJ, RELB, REPIN1, RHOXF2, RHOXF2B, RPS6KA1, S100A6, SAP130, SBNO1, SERPINB13, SERPINE2, SIRT1, SLC16A1, SLC19A1, SLC1A3, SPDEF, SPIB, SPOCD1, STAT5A, SUB1, TAF6L, TASP1, TBK1, TBX5, TCEANC, TCF12, TCN2, TERT, TESC, TFF2, TGFB1, TGFB2, THBS1, THRAP3, TP53, TYMS, UBE2B, UVSSA, VGF, WBP2, WWP2, XRCC6, YBX1, ZBTB40, ZIC1, ZNF175, ZNF280A, ZNF292, ZNF460, ZNF507, ZNF587, ZNF789, ZNF805.
USF1 acts on and is acted on by [expression control] ETV4.
USF1 is acted on by [activation, catalysis] MAPK14.
USF1 is acted on by [activation] MAPK11.
USF1 is acted on by [expression control, same complex, shared input] SP1.
USF1 is acted on by [expression control] SP3, SPI1, YY1.
USF1 is functionally linked, without direction, to [same complex, shared input] EP300, MED1, NCOA3, USF2.
USF1 is functionally linked, without direction, to [same reaction] ACTB, ACTL6A, ARID1A, ARID1B, BCL7A, BCL7B, BCL7C, DPF1, DPF2, DPF3, IRF4, MITF, SMARCA2, SMARCA4, SMARCB1, SMARCC1, SMARCC2, SMARCD1, SMARCD2, SMARCD3, SMARCE1, SS18, SS18L1.